EC 3.4.21.53: Endopeptidase La (BRENDA) (part 13 of 15)
Reaction: hydrolysis of proteins in presence of ATP

Crystal structure (continued):
- purified recombinant selenomethionine-labeled N-terminal domain mutant L91M/L188M/I359M , mixing of 0.001 ml of 8 mg/ml protein in 10 mM HEPES, pH 7.5, 100 mM NaCl, 10% v/v glycerol, 1 mM DTT, with 0.001 ml of well solution containing consisting of 400 mM lithium sulfate, 10 mM nickel chloride, 100 mM Tris-HCl, pH 8.4, 22°C, 7 days to 3 months, Selected crystals are further dehydrated for 3 days in sitting drops equilibrated against 0.7-1.2 M lithium sulfate, X-ray diffraction structure determination and analysis at 3.1-3.4 A resolution, modelling; Meiothermus taiwanensis [Li 2013]
- purified selenomethionine-labeled wild-type and mutant L91M/I359M enzymes alone and in complexes with inhibitors bortezomib, MG262, and clasto-lactacystin beta-lactone, sitting drop vapour diffusion technique, using a reservoir consisting of 10% 2-propanol, 100 mM dipotassium phosphate, 100 mM sodium citrate, pH 4.6, 22°C, X-ray diffraction structure determination and analysis at 1.9-2.1 A resolution; Meiothermus taiwanensis [Liao 2013]
- structure of the proteolytic domain of human mitochondrial Lon at 2 A resolution. There are six protomers in the asymmetric unit, four arranged as two dimers. The intersubunit interactions within the two dimers are similar to those between adjacent subunits of the hexameric ring of Escherichia coli Lon. The active site contains a 310 helix attached to the N-terminal end of alpha-helix 2, which leads to the insertion of Asp852 into the active site. Structural considerations make it likely that this conformation is proteolytically inactive. A mechanism relating the formation of Lon oligomers with a conformational shift in the active site region coupled to a movement of a loop in the oligomer interface may convert the proteolytically inactive form seen here to the active one in the Escherichia coli hexamer; Homo sapiens [Garcia-Nafria 2010]
- to 2.0 A resolution, space group P63; Thermococcus onnurineus [An 2010]

Cloning:
- C-terminally His6-tagged lon expressed in Escherichia coli strain CH1019 carrying lon expression plasmid pET21b-LonH6; Escherichia coli [Choy 2007]
- cDNA clone pHHCPK77, 51 kDa fragment expressed in Escherichia coli BL21(DE3); Homo sapiens [Wang 1993]
- cDNAcloned and expressed in Escherichia coli Rosetta strain; Homo sapiens [Botos 2003]
- cloned and expressed in Escherichia coli MC1061; Mycolicibacterium smegmatis [Roudiak 1998]
- cloned and expressed in Saccharomyces cerevisiae, Lon protease substitutes for PIM1 protease; Escherichia coli [Teichmann 1996]
- cloning of the P-domain, expression as MBP fusion protein in Escherichia coli BL21 (DE3); Escherichia coli [Botos 2003]
- cloning the lon gene in pGEX-KG; Escherichia coli [Rasulova 1998]
- cloning, sequencing and disruption of PIM1, the nuclear gene encoding mitochondrial ATP-dependent protease; Saccharomyces cerevisiae [Van Dyck 1994]
- DNA sequence analysis, expression analysis; Thermomyces lanuginosus [Cui 2017]
- DNA sequencing and analysis; Escherichia coli [Ebel 1999]
- expression as green fluorescent protein-fusion protein; Bacillus subtilis [Simmons 2008]
- expression in Escherichia coli of intein fusion protein that consists of an N-terminal poly-His tag followed by Escherichia coli MBP, the 23 C-terminal residues of the N-extein, the 333 residues of the lon protease intein, the 27 N-terminal residues of the C-extein, and a Cterminal GST; Pyrococcus abyssi [OBrien 2010]
- expression in Schneider cell; Drosophila melanogaster [Matsushima 2010]
- expression of a deletion mutant lacking the putative membrane-anchoring region, residues 134-170; Thermococcus onnurineus [Cha 2010]
- expression of N-terminally His6-tagged wild-type and mutant enzymes in Escherichia coli strain Rosetta 2 (DE3); Homo sapiens [Ambro 2014]
- expression of the proteolytic domain, residues 741-959, in Escherichia coli; Homo sapiens [Garcia-Nafria 2010]
- gene lon; Escherichia coli [Fishovitz 2017]
- gene lon, domain organization, overview; Escherichia coli [Kudzhaev 2017]
- gene lon, expression analysis in wild-type and mutant strains by quantitative, real-time reverse transcription PCR, overview; Pseudomonas aeruginosa [Takaya 2008]
- gene lon, functional recombinant expression of His-tagged wild-type and mutant enzymes in Escherichia coli strain CH1019; Escherichia coli [Arends 2018]
- gene lon, functional recombinant expression of wild-type and mutant enzymes in Escherichia coli strain W3110; Escherichia coli [Brown 2018]
- gene lon, recombinant expression of C-terminally His6-tagged wild-type and mutant enzyme in Escherichia coli strain BL21 (DE3), expression of selenomethionine-labeled enzymes in Escherichia coli strain B834 (DE3); Meiothermus taiwanensis [Liao 2013]
- gene lon, recombinant expression of C-terminally His6-tagged wild-type and mutant enzymes in Escherichia coli strain BL21(DE3); Escherichia coli [Kudzhaev 2015]
- gene lon, recombinant expression of His-tagged enzyme mutant in Escherichia coli; Escherichia coli [Spiridonova 2015]
- gene lon, recombinant expression of N-terminally truncated ClpX lacking residues 1-62, i.e. ClpXDELTAN, in Escherichia coli strain BL21(DE3); Escherichia coli [Sivertsson 2019]
- gene lonA1, recombinant expression of His-tagged wild-type and mutant enzymes in Escherichia coli strain BL21(DE3); Meiothermus taiwanensis [Su 2016]
- gene lonC, cloning and expression of N-terminally His6-tagged residues 35-387 of the N-terminal domain of the mutant L91M/L188M/I359M enzyme with a TEV protease-cleavage site as selenomethionine-labeled protein in Escherichia coli strain B834(DE3); Meiothermus taiwanensis [Li 2013]
- gene Lonp1; Homo sapiens, Mus musculus [Quiros 2014, Kereiche 2016, Kunova 2017]
- gene LONP1, recombinant expression of GFP-tagged Lon in Saccharomyces cerevisiae strain BY4742 in mitochondrial nucleoids; Saccharomyces cerevisiae [Kunova 2017]
- gene LONP1, recombinant expression of His6-tagged enzyme in Escherichia coli strain BL21(DE3) Codon Plus (RIL) in inclusion bodies; Mus musculus, Oryctolagus cuniculus [Sepuri 2017]
- gene LONP1, recombinant expression of the enzyme in Escherichia coli strain Rosetta (DE3); Homo sapiens [Fishovitz 2017]
- gene Msm_1754, sequence comparisons and phylogenetic analysis, recombinant expression of His-tagged enzyme in Escherichia coli strain BL21(DE3); Methanobrevibacter smithii [Pei 2016]
- gene PFL_3985; Pseudomonas protegens [Takeuchi 2014]
- gene PFL_3985, functional recombinant expression of His-tagged enzyme in Escherichia coli; Pseudomonas protegens [Takeuchi 2014]
- into the NdeI and BamHI sites of proEX, lon (proEX-Lon-His) expressed in Escherichia coli. Plasmid lon O/Ex expressed in COS cells; Homo sapiens [Granot 2007]
- into vector pCR2.1 resulting in plasmids pLonAB and pLonCD; Campylobacter jejuni [Cohn 2007]
- Lon cDNA cloned and expressed in yeast strain PIM1, complementing a LON deletion, also overexpressed in COS-7 cells; Mus musculus [Lu 2003]
- lon-N119; Escherichia coli [Rotanova 2006]
- lonR9 cloned from Escherichia coli RGC123 and sequenced; Escherichia coli [Oh 1998]
- LonTK cloned and expressed in Escherichia coli; Thermococcus kodakarensis [Fukui 2002]
- mutants cloned into vector pET24a(+), expressed in Escherichia coli Rosetta (DE3) pLysS; Archaeoglobus fulgidus [Makhovskaya 2007]
- mutants via plasmids pJW028 and pJW015 expressed in Escherichia coli BL21; Escherichia coli [Patterson-Ward 2007]
- N-terminal residues 1-245, expression in Escherichia coli; Escherichia coli [Li 2010]
- NdeI-BamHI fragment from proEx-1/lon cloned into pET24c(+), overexpressed in Escherichia coli Rosetta (DE3); Homo sapiens [Frase 2006]
- NPS3121 lon gene under the native promoter (210 bases upstream of the ORF) PCR amplified, cloned into the pBS-HA vector, NPS3121 lon gene injected into fully expended primary leaves of bean plants. DC3000 vacuum infiltrated into tomato plants; Pseudomonas syringae [Lan 2007]
- ORF of the lon gene PA1803 PCR-amplified and cloned into vector TopoBlunt. HindIII-XbaI fragment containing the lon gene ligated into vector pBBR1-MCS5, transformed into Escherichia coli XL-1 Blue and subsequently into Escherichia coli S17-1 for mobilization into Pseudomonas aeruginosa 74-D9 through conjugation; Pseudomonas aeruginosa [Marr 2007]
- PCR fragment cloned into expression vector pQE30 and transformed into the lon-deficient mutant; Escherichia coli [Lee 2006a]
- PCR product cloned into the NcoI and HindIII sites of pET24d(+), overexpressed in Escherichia coli BL21 (DE3); Salmonella enterica subsp. enterica serovar Typhimurium [Frase 2006]
- providing of the lon protease in trans via plasmid pBBRlon, which carries the cloned genomic locus harbouring the lon protease gene expressed from its own promoter; Pseudomonas putida [Bertani 2007]
- recombinant expression of His-tagged enzyme with deletion of a membrane-anchoring region (residues 134-170) in Escherichia coli strain BL21(DE3); Thermococcus onnurineus [An 2015]
- recombinant expression of His-tagged wild-type and mutant enzyme in Escherichia coli; Homo sapiens [Kereiche 2014]
- recombinant expression of His6-tagged enzyme; Escherichia coli [Redelberger 2013]
- recombinant expression of N-terminally His6-tagged wild-type and mutant S684A Lon in Escherichia coli strain BLR-DE3; Azorhizobium caulinodans [Nakajima 2012]
- recombinant lon expressed in COS-7 cells. HEK293 cell lines stably expressing wild-type lon and its internal deletion mutant delta75-490, by using the retrovirus expression system; Homo sapiens [Omi 2008]
- recombinant wild-type and mutant lon overexpressed in Escherichia coli BL21 (DE3), using plasmids pHF020 and pHF031, respectively; Salmonella enterica subsp. enterica serovar Typhimurium [Frase 2007]
- truncated version of lon4 cloned into pCR T7/NT-TOPO and expressed in Escherichia coli strain BL21(DE3). GFP fused to the putative N-terminal targeting regions from lon1 or lon4 (ca. 80 amino acids) expressed in Arabidopsis protoplasts or in different tobacco suspension cultured cell lines; Arabidopsis thaliana [Ostersetzer 2007]
- wild-type and mutant enzymes cloned and expressed in Escherichia coli BL21; Escherichia coli [Vasilyeva 2002]
- wild-type and mutant PIM1 protease cloned into a centromere-based yeast shuttle vector; Saccharomyces cerevisiae [Wagner 1997]
- wild-type and S675A mutant expressed in Escherichia coli SGR9; Mycolicibacterium smegmatis [Rudyak 2001]

Purification:
- 139fold, ion exchange chromatography and gel filtration; Zea mays [Mertova 2002]
- active lon carrying six C-terminal histidine residues is overexpressed in yeast, is rapidly purified to homogeneity from an isolated mitochondrial extract on a Ni21-NTA column, and purified to homogeneity by gel filtration on a Superose 6 column; Saccharomyces cerevisiae [Stahlberg 1999]
- by gel filtration, to near homogeneity; Homo sapiens [Frase 2006]
- by successive Ni2+-NTA affinity chromatography and anion-exchange chromatography; Escherichia coli [Choy 2007]
- gel filtration; Homo sapiens [Omi 2008]
- human lon is overproduced and purified from the Rosetta Escherichia coli strain. Human mitochondrial lon degrades mouse StAR in the presence of ATP, but not in its absence; Homo sapiens [Ondrovicova 2005]
- lon-N119 purified. Digestion of lonA by alpha-chymotrypsin yields a stable fragment consisting of residues 491-584 purified. lon proteolytic domain purified; Escherichia coli [Rotanova 2006]
- lonR9 product; Escherichia coli [Oh 1998]
- mutants purified to homogeneity; Escherichia coli [Patterson-Ward 2007]
- on Ni2+-NTA column; Homo sapiens [Granot 2007]
- overproduced and purified from isolated yeast mitochondria; Saccharomyces cerevisiae [Ondrovicova 2005]
- partial; Escherichia coli [Larimore 1982]
- protein purification procedure utilizes mitochondria from the mutant strain pep949 (MATa/alpha, prl 1-1122, prc 1-40Z, pep 4-3, leu2, trp 1, ura 3-52); Saccharomyces cerevisiae [Suzuki 1995]
- proteolytically inactive mutant Lon-S679A; Escherichia coli [Botos 2003]
- recombinant C-terminally His6-tagged wild-type and mutant enzyme from Escherichia coli by nickel affinity chromatography and gel filtation; Meiothermus taiwanensis [Liao 2013]
- recombinant C-terminally His6-tagged wild-type and mutant enzymes from Escherichia coli strain BL21(DE3) by nickel affinity chromatography and gel filtration; Escherichia coli [Kudzhaev 2015]
- recombinant enzyme; Homo sapiens, Mus musculus, Thermococcus kodakarensis [Wang 1993, Lu 2003, Fukui 2002, Botos 2003]
- recombinant enzyme from Escherichia coli strain Rosetta (DE3) by ultrafiltration and gel filtration; Homo sapiens [Fishovitz 2017]
- recombinant His-tagged enzyme from Escherichia coli by affinity chromatography and gel filtration; Pseudomonas protegens [Takeuchi 2014]
- recombinant His-tagged enzyme from Escherichia coli strain BL21(DE3) by nickel affinity chromatography; Methanobrevibacter smithii [Pei 2016]
- recombinant His-tagged enzyme mutant from Escherichia coli by nickel affinity chromatography and gel filtration; Escherichia coli [Spiridonova 2015]
- recombinant His-tagged wild-type and mutant enzymes from Escherichia coli by ultracentrifugation, nickel affinity chromatography and gel filtration; Homo sapiens [Kereiche 2014]
- recombinant His-tagged wild-type and mutant enzymes from Escherichia coli strain BL21(DE3) by nickel affinity chromatography; Meiothermus taiwanensis [Su 2016]
- recombinant His-tagged wild-type and mutant enzymes from Escherichia coli strain CH1019 by nickel affinity chromatography; Escherichia coli [Arends 2018]
- recombinant His6-tagged enzyme by affinity chromatography; Escherichia coli [Redelberger 2013]
- recombinant His6-tagged enzyme, solubilized from Escherichia coli strain BL21(DE3) Codon Plus (RIL) inclusion bodies, by nickel affinity chromatography; Mus musculus, Oryctolagus cuniculus [Sepuri 2017]
- recombinant membrane enzyme in Escherichia coli; Thermoplasma acidophilum [Besche 2004b]
- recombinant N-terminally His6-tagged wild-type and mutant enzymes from Escherichia coli strain Rosetta 2 (DE3) by nickel affinity chromatography and gel filtration; Homo sapiens [Ambro 2014]
- recombinant N-terminally His6-tagged wild-type and mutant S684A Lon from Escherichia coli strain BLR-DE3 by nickel affinity chromatography; Azorhizobium caulinodans [Nakajima 2012]
- recombinant N-terminally truncated ClpX lacking residues 1-62, from Escherichia coli strain BL21(DE3); Escherichia coli [Sivertsson 2019]
- recombinant protein; Thermococcus onnurineus [An 2010]
- recombinant selenomethionine-labeled N-terminally His6-tagged N-terminal domain of mutant L91M/L188M/I359M enzyme from Escherichia coli strain B834(DE3) by nickel affinity chromatography, tag cleavage by TEV protease, anion exchange chromatography, and gel filtration; Meiothermus taiwanensis [Li 2013]
- recombinant truncated His-tagged enzyme from Escherichia coli strain BL21(DE3) by nickel affinity and anion exchange chromatography, the enzyme is reduced to the AAA+ domain by proteolytic treatment with trypsin followed by gel filtration; Thermococcus onnurineus [An 2015]
- recombinant wild-type and mutant enzymes from Escherichia coli strain W3110; Escherichia coli [Brown 2018]
- to near homogeneity; Salmonella enterica subsp. enterica serovar Typhimurium [Frase 2006]

Renaturation:
- recombinangt His-tagged enzyme from inclusion bodies in Escherichia coli strain BL21(DE3) Codon Plus (RIL) by solubilization in in 50 mM Tris-HCl, pH 8.0, containing 8 M urea. The urea solubilized protein is refolded by dialyzing the protein for 3 h in each of 50 mM Tris-HCl pH 8.0, 1 mM 2-mercaptoethanol buffer containing 6 M, 4 M, 2 M, 1 M, and 100 mM urea, respectively with 0.075% deoxycholate. Finally, the storage buffer (20 mM Tris-HCl, pH 8.0, 1 mM 2-mercaptoethanol, 10% glycerol, 0.075% deoxycholate) without urea is used for dialysis; Mus musculus, Oryctolagus cuniculus [Sepuri 2017]

Application:
- functions in protein quality control; Escherichia coli [Lee 2008]
- induction of lon contributes to the adaptive resistance of the organism towards antibiotic treatment; Pseudomonas aeruginosa [Lee 2008]
- lon causes proteolysis of normal proteins in cells and is lethal to host cells. lon-polyphosphate complex is the missing link between protein degradation and the phenomen of stringent response. The complex between lon and polyphosphate is formed during the stringent response, whereon degrades at lest free ribosomal proteins, providing amino acids for synthesizing enzymes required for adaption to a nutrient-poor environment; Escherichia coli [Kuroda 2006]
- lon is involved in the control of swarmer cell differentiation; Proteus mirabilis [Tsilibaris 2006]
- lon is required for cell cycle-dependent regulation of methylation, correct completion of cell division and normal progression of the cell cycle; Caulobacter vibrioides [Tsilibaris 2006]
- lon may be an important defense mechanism to protect mitochondria of steroidogenic cells against oxidative damage induced by steroid hydroxylation and to maintain the level of postfunctional steroidogenic acute regulatory protein compatible with mitochondrial homeostasis; Homo sapiens [Granot 2007]
- lon plays a role in protein quality control by destroying unfolded proteins, it participates in regulatory circuits by controlling amount and availability of specific substrates; Escherichia coli [Tsilibaris 2006]
- lon protease functions in trans translation; Escherichia coli [Choy 2007]
- lonA plays a major role in initiating sporulation in response to environmental conditions, lonB is forespore-specific and may have a limited role in the regulation of sporulation; Bacillus subtilis [Tsilibaris 2006]
- lonV gene is essential for viability, lonD gene is essential for spore and fruiting body formation; Myxococcus xanthus [Tsilibaris 2006]
- plays vital roles in maintaining cellular functions by selectively eliminating misfolded, damaged and certain short-lived regulatory proteins. lon is essential for cellular homeostasis, mediating protein quality control and metabolic regulation; Escherichia coli [Lee 2006b]
- roles for lon in linking protein and mitochondrial DNA quality control; Homo sapiens [Lu 2007]
- stress response network between the endoplasmic reticulum, nucleus and mitochondrion up-regulates the expression, thereby providing a cytoprotective function during endoplasmic reticulum stress and hypoxia; Homo sapiens, Rattus norvegicus [Lee 2008]
- agriculture (lon disruption mutants show increased UV sensitivity, and produce higher levels of tabtoxin than the wild-type. Strains with lon disruption elicit the host defense system more rapidly and strongly than the wild-type strain, suggesting that the Lon protease is essential for systemic pathogenesis); Pseudomonas amygdali pv. tabaci [Yang 2011]
- biotechnology (protein synthesis in Escherichia coli, enzyme and protease Clp participate in the physiological disintegration of cytoplasmic inclusion bodies, their absence minimizing the protein removal up to 40%. Clp takes the major and enzyme a minor role in processing of aggregation-prone proteins and also of polypeptides physiologically released from inclusion bodies); Escherichia coli [Vera 2005]
- diagnostics (high levels of LONP1 are a poor prognosis marker in human colorectal cancer and melanoma); Homo sapiens [Quiros 2014]
- medicine (in muscle creatine kinase mouse heart model for Friedreich ataxia, a rare hereditary neurodegenerative disease characterized by progressive ataxia and cardiomyopathy, there is a clear progressive increase in protein levels of mitochondrial ATP-dependent proteases, Lon and ClpP, in the hearts of muscle creatine kinase mutants. Lon and ClpP upregulation, which is triggered at a mid-stage of the disease through separate pathways, is accompanied by an increase in proteolytic activity. There is a simultaneous and significant progressive loss of mitochondrial Fe-S proteins with no substantial change in their mRNA level); Mus musculus [Guillon 2009]
- medicine (lon and aconitase may be key players in the maintenance of mitochondrial homeostasis under conditions of stress, partial compromise of their function may contribute to both aging and degenerative diseases); Homo sapiens [Ngo 2007]

References:
[Larimore 1982] Larimore, F.S.; Waxman, L.; Goldberg, A.L. Studies of the ATP-dependent proteolytic enzyme, protease La, from Escherichia coli (1982), J. Biol. Chem., 257, 4187-4195.
[Suzuki 1995] Suzuki, C.K.; Kutejova, E.; Suda, K. Analysis and purification of ATP-dependent mitochondrial lon protease of Saccharomyces cerevisiae (1995), Methods Enzymol., 260, 486-494.
[Wang 1993] Wang, N.; Gottesman, S.; Willingham, M.C.; Gottesman, M.M.; Maurizi, M.R. A human mitochondrial ATP-dependent protease that is highly homologous to bacterial Lon protease (1993), Proc. Natl. Acad. Sci. USA, 90, 11247-11251.
[Oh 1998] Oh, J.Y.; Eun, Y.M.; Yoo, S.J.; Seol, J.H.; Seong, I.S.; Lee, C.S.; Chung, C.H. LonR9 carrying a single Glu614 to Lys mutation inhibits the ATP-dependent protease La (Lon) by forming mixed oligomeric complexes (1998), Biochem. Biophys. Res. Commun., 250, 32-35.
[Roudiak 1998] Roudiak, S.G.; Seth, A.; Knipfer, N.; Shrader, T.E. The lon protease from Mycobacterium smegmatis: molecular cloning, sequence analysis, functional expression, and enzymatic characterization (1998), Biochemistry, 37, 377-386.
[Rudyak 2001] Rudyak, S.G.; Brenowitz, M.; Shrader, T.E. Mg2+-linked oligomerization modulates the catalytic activity of the Lon (La) protease from Mycobacterium smegmatis (2001), Biochemistry, 40, 9317-9323.
[Wagner 1997] Wagner, I.; van Dyck, L.; Savel'ev, A.S.; Neupert, W.; Langer, T. Autocatalytic processing of the ATP-dependent PIM1 protease: crucial function of a pro-region for sorting to mitochondria (1997), EMBO J., 16, 7317-7325.
[Rasulova 1998] Rasulova, F.S.; Dergousova, N.I.; Starkova, N.N.; Melnikov, E.E.; Rumsh, L.D.; Ginodman, L.M.; Rotanova, T.V. The isolated proteolytic domain of Escherichia coli ATP-dependent protease Lon exhibits the peptidase activity (1998), FEBS Lett., 432, 179-181.
[Vasilyeva 2002] Vasilyeva, O.V.; Kolygo, K.B.; Leonova, Y.F.; Potapenko, N.A.; Ovchinnikova, T.V. Domain structure and ATP-induced conformational changes in Escherichia coli protease Lon revealed by limited proteolysis and autolysis (2002), FEBS Lett., 526, 66-70.
[Lu 2003] Lu, B.; Liu, T.; Crosby, J.A.; Thomas-Wohlever, J.; Lee, I.; Suzuki, C.K. The ATP-dependent Lon protease of Mus musculus is a DNA-binding protein that is functionally conserved between yeast and mammals (2003), Gene, 306, 45-55.
[Ebel 1999] Ebel, W.; Skinner, M.M.; Dierksen, K.P.; Scott, J.M.; Trempy, J.E. A conserved domain in Escherichia coli Lon protease is involved in substrate discriminator activity (1999), J. Bacteriol., 181, 2236-2243.
[Fukui 2002] Fukui, T.; Eguchi, T.; Atomi, H.; Imanaka, T. A membrane-bound archaeal Lon protease displays ATP-independent proteolytic activity towards unfolded proteins and ATP-dependent activity for folded proteins (2002), J. Bacteriol., 184, 3689-3698.
[Botos 2003] Botos, I.; Melnikov, E.E.; Cherry, S.; Tropea, J.E.; Khalatova, A.G.; Rasulova, F.; Dauter, Z.; Maurizi, M.R.; Rotanova, T.V.; Wlodawer, A.; Gustchina, A. The catalytic domain of E.coli Lon protease has a unique fold and a Ser-Lys dyad in the active site (2003), J. Biol. Chem., 279, 8140-8148.
[Van Dyck 1994] Van Dyck, L.; Pearce, D.A.; Sherman, F. PIM1 encodes a mitochondrial ATP-dependent protease that is required for mitochondrial function in the yeast Saccharomyces cerevisiae (1994), J. Biol. Chem., 269, 238-242.
[Teichmann 1996] Teichmann, U.; van Dyck, L.; Guiard, B.; Fischer, H.; Glockshuber, R.; Neupert, W.; Langer, T. Substitution of PIM1 protease in mitochondria by Escherichia coli Lon protease (1996), J. Biol. Chem., 271, 10137-10142.
[Stahlberg 1999] Stahlberg, H.; Kutejova, E.; Suda, K.; Wolpensinger, B.; Lustig, A.; Schatz, G.; Engel, A.; Suzuki, C.K. Mitochondrial Lon of Saccharomyces cerevisiae is a ring-shaped protease with seven flexible subunits (1999), Proc. Natl. Acad. Sci. USA, 96, 6787-6790.
[Besche 2004b] Besche, H.; Tamura, N.; Tamura, T.; Zwickl, P. Mutational analysis of conserved AAA+ residues in the archaeal Lon protease from Thermoplasma acidophilum (2004), FEBS Lett., 574, 161-166.
[Ondrovicova 2005] Ondrovicova, G.; Liu, T.; Singh, K.; Tian, B.; Li, H.; Gakh, O.; Perecko, D.; Janata, J.; Granot, Z.; Orly, J.; Kutejova, E.; Suzuki, C.K. Cleavage site selection within a folded substrate by the ATP-dependent Lon protease (2005), J. Biol. Chem., 280, 25103-25110.
[Vera 2005] Vera, A.; Aris, A.; Carrio, M.; Gonzalez-Montalban, N.; Villaverde, A. Lon and ClpP proteases participate in the physiological disintegration of bacterial inclusion bodies (2005), J. Biotechnol., 119, 163-171.
[Ngo 2007] Ngo, J.K.; Davies, K.J. Importance of the lon protease in mitochondrial maintenance and the significance of declining lon in aging (2007), Ann. N. Y. Acad. Sci., 1119, 78-87.
[Cohn 2007] Cohn, M.T.; Ingmer, H.; Mulholland, F.; J?rgensen, K.; Wells, J.M.; Br?ndsted, L. Contribution of conserved ATP-dependent proteases of Campylobacter jejuni to stress tolerance and virulence (2007), Appl. Environ. Microbiol., 73, 7803-7813.
[Lee 2006a] Lee, Y.Y.; Hu, H.T.; Liang, P.H.; Chak, K.F. An E. coli lon mutant conferring partial resistance to colicin may reveal a novel role in regulating proteins involved in the translocation of colicin (2006), Biochem. Biophys. Res. Commun., 345, 1579-1585.
[Frase 2006] Frase, H.; Hudak, J.; Lee, I. Identification of the proteasome inhibitor MG262 as a potent ATP-dependent inhibitor of the Salmonella enterica serovar Typhimurium Lon protease (2006), Biochemistry, 45, 8264-8274.
[Patterson-Ward 2007] Patterson-Ward, J.; Huang, J.; Lee, I. Detection and characterization of two ATP-dependent conformational changes in proteolytically inactive Escherichia coli Lon mutants by stopped flow kinetic techniques (2007), Biochemistry, 46, 13593-13605.
[Frase 2007] Frase, H.; Lee, I. Peptidyl boronates inhibit Salmonella enterica serovar Typhimurium Lon protease by a competitive ATP-dependent mechanism (2007), Biochemistry, 46, 6647-6657.
[Lee 2008] Lee, I.; Suzuki, C.K. Functional mechanics of the ATP-dependent Lon protease- lessons from endogenous protein and synthetic peptide substrates (2008), Biochim. Biophys. Acta, 1784, 727-735.
[Kuroda 2006] Kuroda, A. A polyphosphate-lon protease complex in the adaptation of Escherichia coli to amino acid starvation (2006), Biosci. Biotechnol. Biochem., 70, 325-331.
[Bertani 2007] Bertani, I.; Rampioni, G.; Leoni, L.; Venturi, V. The Pseudomonas putida Lon protease is involved in N-acyl homoserine lactone quorum sensing regulation (2007), BMC Microbiol., 7, 71.
[Choy 2007] Choy, J.S.; Aung, L.L.; Karzai, A.W. Lon protease degrades transfer-messenger RNA-tagged proteins (2007), J. Bacteriol., 189, 6564-6571.
[Omi 2008] Omi, S.; Nakata, R.; Okamura-Ikeda, K.; Konishi, H.; Taniguchi, H. Contribution of peroxisome-specific isoform of Lon protease in sorting PTS1 proteins to peroxisomes (2008), J. Biochem., 143, 649-660.
[Lu 2007] Lu, B.; Yadav, S.; Shah, P.G.; Liu, T.; Tian, B.; Pukszta, S.; Villaluna, N.; Kutejova, E.; Newlon, C.S.; Santos, J.H.; Suzuki, C.K. Roles for the human ATP-dependent Lon protease in mitochondrial DNA maintenance (2007), J. Biol. Chem., 282, 17363-17374.
[Marr 2007] Marr, A.K.; Overhage, J.; Bains, M.; Hancock, R.E. The Lon protease of Pseudomonas aeruginosa is induced by aminoglycosides and is involved in biofilm formation and motility (2007), Microbiology, 153, 474-482.
[Lee 2006b] Lee, I.; Berdis, A.J.; Suzuki, C.K. Recent developments in the mechanistic enzymology of the ATP-dependent Lon protease from Escherichia coli: highlights from kinetic studies (2006), Mol. Biosyst., 2, 477-483.
[Granot 2007] Granot, Z.; Kobiler, O.; Melamed-Book, N.; Eimerl, S.; Bahat, A.; Lu, B.; Braun, S.; Maurizi, M.R.; Suzuki, C.K.; Oppenheim, A.B.; Orly, J. Turnover of mitochondrial steroidogenic acute regulatory (StAR) protein by Lon protease: the unexpected effect of proteasome inhibitors (2007), Mol. Endocrinol., 21, 2164-2177.
[Lan 2007] Lan, L.; Deng, X.; Xiao, Y.; Zhou, J.M.; Tang, X. Mutation of Lon protease differentially affects the expression of Pseudomonas syringae type III secretion system genes in rich and minimal media and reduces pathogenicity (2007), Mol. Plant Microbe Interact., 20, 682-696.
[Ostersetzer 2007] Ostersetzer, O.; Kato, Y.; Adam, Z.; Sakamoto, W. Multiple intracellular locations of Lon protease in Arabidopsis: evidence for the localization of AtLon4 to chloroplasts (2007), Plant Cell Physiol., 48, 881-885.
[Rotanova 2006] Rotanova, T.V.; Botos, I.; Melnikov, E.E.; Rasulova, F.; Gustchina, A.; Maurizi, M.R.; Wlodawer, A. Slicing a protease: structural features of the ATP-dependent Lon proteases gleaned from investigations of isolated domains (2006), Protein Sci., 15, 1815-1828.
[Tsilibaris 2006] Tsilibaris, V.; Maenhaut-Michel, G.; Van Melderen, L. Biological roles of the Lon ATP-dependent protease (2006), Res. Microbiol., 157, 701-713.
[Makhovskaya 2007] Makhovskaya, O.V.; Kozlov, S.; Botos, I.; Stepnov, A.A.; Andrianova, A.G.; Gushchina, A.E.; Wlodawer, A.; Melnikov, E.E.; Rotanova, T.V. Forms of LonB protease from Archaeoglobus fulgidus devoid of the transmembrane domain: the contribution of the quaternary structure to the regulation of enzyme proteolytic activity (2007), Russ. J. Bioorg. Chem., 33, 610-613.
[Mertova 2002] Mertova, J.; Almasiova, M.; Perecko, D.; Bilka, F.; Benesova, M.; Bezakova, L.; Psenak, M.; Kutejova, E. ATP-dependent Lon protease from maize mitochondria - comparison with the other Lon proteases (2002), Biologia, 57, 739-745.
[Takaya 2008] Takaya, A.; Tabuchi, F.; Tsuchiya, H.; Isogai, E.; Yamamoto, T. Negative regulation of quorum-sensing systems in Pseudomonas aeruginosa by ATP-dependent Lon protease (2008), J. Bacteriol., 190, 4181-4188.
[Guillon 2009] Guillon, B.; Bulteau, A.L.; Wattenhofer-Donze, M.; Schmucker, S.; Friguet, B.; Puccio, H.; Drapier, J.C.; Bouton, C. Frataxin deficiency causes upregulation of mitochondrial Lon and ClpP proteases and severe loss of mitochondrial Fe-S proteins (2009), FEBS J., 276, 1036-1047.
[Simmons 2008] Simmons, L.A.; Grossman, A.D.; Walker, G.C. Clp and Lon proteases occupy distinct subcellular positions in Bacillus subtilis (2008), J. Bacteriol., 190, 6758-6768.
[Garcia-Nafria 2010] Garcia-Nafria, J.; Ondrovicova, G.; Blagova, E.; Levdikov, V.M.; Bauer, J.A.; Suzuki, C.K.; Kutejova, E.; Wilkinson, A.J.; Wilson, K.S. Structure of the catalytic domain of the human mitochondrial Lon protease: proposed relation of oligomer formation and activity (2010), Protein Sci., 19, 987-999.
[Li 2010] Li, M.; Gustchina, A.; Rasulova, F.S.; Melnikov, E.E.; Maurizi, M.R.; Rotanova, T.V.; Dauter, Z.; Wlodawer, A. Structure of the N-terminal fragment of Escherichia coli Lon protease (2010), Acta Crystallogr. Sect. D, 66, 865-873.
[An 2010] An, Y.J.; Lee, C.R.; Supangat, S.; Lee, H.S.; Lee, J.H.; Kang, S.G.; Cha, S.S. Crystallization and preliminary X-ray crystallographic analysis of Lon from Thermococcus onnurineus NA1 (2010), Acta Crystallogr. Sect. F, 66, 54-56.
[OBrien 2010] OBrien, K.M.; Schufreider, A.K.; McGill, M.A.; OBrien, K.M.; Reitter, J.N.; Mills, K.V. Mechanism of protein splicing of the Pyrococcus abyssi lon protease intein (2010), Biochem. Biophys. Res. Commun., 403, 457-461.
[Cha 2010] Cha, S.S.; An, Y.J.; Lee, C.R.; Lee, H.S.; Kim, Y.G.; Kim, S.J.; Kwon, K.K.; De Donatis, G.M.; Lee, J.H.; Maurizi, M.R.; Kang, S.G. Crystal structure of Lon protease: molecular architecture of gated entry to a sequestered degradation chamber (2010), EMBO J., 29, 3520-3530.
[Yang 2011] Yang, H.; Lee, J.; Cha, J.; Baik, H. Negative regulation of pathogenesis in Pseudomonas syringae pv. tabaci 11528 by ATP-dependent lon protease (2011), Mol. Cells, 32, 317-323.
[Matsushima 2010] Matsushima, Y.; Goto, Y.; Kaguni, L.S. Mitochondrial Lon protease regulates mitochondrial DNA copy number and transcription by selective degradation of mitochondrial transcription factor A (TFAM) (2010), Proc. Natl. Acad. Sci. USA, 107, 18410-18415.
[Liao 2013] Liao, J.H.; Ihara, K.; Kuo, C.I.; Huang, K.F.; Wakatsuki, S.; Wu, S.H.; Chang, C.I. Structures of an ATP-independent Lon-like protease and its complexes with covalent inhibitors (2013), Acta Crystallogr. Sect. D, 69, 1395-1402.
[Li 2013] Li, J.K.; Liao, J.H.; Li, H.; Kuo, C.I.; Huang, K.F.; Yang, L.W.; Wu, S.H.; Chang, C.I. The N-terminal substrate-recognition domain of a LonC protease exhibits structural and functional similarity to cytosolic chaperones (2013), Acta Crystallogr. Sect. D, 69, 1789-1797.
[Nakajima 2012] Nakajima, A.; Aono, T.; Tsukada, S.; Siarot, L.; Ogawa, T.; Oyaizu, H. Lon protease of Azorhizobium caulinodans ORS571 is required for suppression of reb gene expression (2012), Appl. Environ. Microbiol., 78, 6251-6261.
[Quiros 2014] Quiros, P.M.; Espanol, Y.; Acin-Perez, R.; Rodriguez, F.; Barcena, C.; Watanabe, K.; Calvo, E.; Loureiro, M.; Fernandez-Garcia, M.S.; Fueyo, A.; Vazquez, J.; Enriquez, J.A.; Lopez-Otin, C. ATP-dependent Lon protease controls tumor bioenergetics by reprogramming mitochondrial activity (2014), Cell Rep., 8, 542-556.
[Takeuchi 2014] Takeuchi, K.; Tsuchiya, W.; Noda, N.; Suzuki, R.; Yamazaki, T.; Haas, D. Lon protease negatively affects GacA protein stability and expression of the Gac/Rsm signal transduction pathway in Pseudomonas protegens (2014), Environ. Microbiol., 16, 2538-2549.
[Ambro 2014] Ambro, L.; Pevala, V.; Ondrovicova, G.; Bellova, J.; Kunova, N.; Kutejova, E.; Bauer, J. Mutations to a glycine loop in the catalytic site of human Lon changes its protease, peptidase and ATPase activities (2014), FEBS J., 281, 1784-1797.
[Redelberger 2013] Redelberger, D.; Genest, O.; Arabet, D.; Mejean, V.; Ilbert, M.; Iobbi-Nivol, C. Quality control of a molybdoenzyme by the Lon protease (2013), FEBS Lett., 587, 3935-3942.
[Kereiche 2014] Kereiche, S.; Kovacik, L.; Pevala, V.; Ambro, L.; Bellova, J.; Kutejova, E.; Raska, I. Three-dimensional reconstruction of the S885A mutant of human mitochondrial Lon protease (2014), Folia Biol. (Praha), 60 Suppl 1, 62-65.
[Kudzhaev 2017] Kudzhaev, A.; Andrianova, A.; Dubovtseva, E.; Serova, O.; Rotanova, T. Role of the inserted alpha-helical domain in E. coli ATP-dependent lon protease function (2017), Acta Naturae, 9, 75-81 .
[Pei 2016] Pei, J.; Yan, J.; Jiang, Y. Characterization of the ATP-dependent Lon-like protease in Methanobrevibacter smithii (2016), Archaea, 2016, 5759765 .
[Sepuri 2017] Sepuri, N.B.V.; Angireddy, R.; Srinivasan, S.; Guha, M.; Spear, J.; Lu, B.; Anandatheerthavarada, H.K.; Suzuki, C.K.; Avadhani, N.G. Mitochondrial LON protease-dependent degradation of cytochrome c oxidase subunits under hypoxia and myocardial ischemia (2017), Biochim. Biophys. Acta, 1858, 519-528 .
[Fishovitz 2017] Fishovitz, J.; Sha, Z.; Chilakala, S.; Cheng, I.; Xu, Y.; Lee, I. Utilization of mechanistic enzymology to evaluate the significance of ADP binding to human Lon protease (2017), Front. Mol. Biosci., 4, 47 .
[Cui 2017] Cui, X.; Wei, Y.; Xie, X.L.; Chen, L.N.; Zhang, S.H. Mitochondrial and peroxisomal Lon proteases play opposing roles in reproduction and growth but co-function in the normal development, stress resistance and longevity of Thermomyces lanuginosus (2017), Fungal Genet. Biol., 103, 42-54 .
[An 2015] An, Y.J.; Na, J.H.; Kim, M.I.; Cha, S.S. Structural basis for the ATP-independent proteolytic activity of LonB proteases and reclassification of their AAA+ modules (2015), J. Microbiol., 53, 711-717 .
[Brown 2018] Brown, B.L.; Vieux, E.F.; Kalastavadi, T.; Kim, S.; Chen, J.Z.; Baker, T.A. N domain of the Lon AAA+ protease controls assembly and substrate choice (2018), Protein Sci., 28, 1239-1251 .
[Arends 2018] Arends, J.; Griego, M.; Thomanek, N.; Lindemann, C.; Kutscher, B.; Meyer, H.E.; Narberhaus, F. An integrated proteomic approach uncovers novel substrates and functions of the Lon protease in Escherichia coli (2018), Proteomics, 18, e1800080 .
[Kudzhaev 2015] Kudzhaev, A.; Andrianova, A.; Serova, O.; Arkhipova, V.; Dubovtseva, E.; Rotanova, T. The effect of mutations in the inserted domain of ATP-dependent Lon protease from E. coli on the enzyme function (2015), Russ. J. Bioorg. Chem., 41, 518-524 .
[Spiridonova 2015] Spiridonova, V.; Kudzhaev, A.; Melnichuk, A.; Gainutdinov, A.; Andrianova, A.; Rotanova, T. Interaction of DNA aptamers with the ATP-dependent Lon protease from Escherichia coli (2015), Russ. J. Bioorg. Chem., 41, 626-630 .
[Kereiche 2016] Kereiche, S.; Kovacik, L.; Bednar, J.; Pevala, V.; Kunova, N.; Ondrovicova, G.; Bauer, J.; Ambro, L.; Bellova, J.; Kutejova, E.; Raska, I. The N-terminal domain plays a crucial role in the structure of a full-length human mitochondrial Lon protease (2016), Sci. Rep., 6, 33631 .
[Kunova 2017] Kunova, N.; Ondrovicova, G.; Bauer, J.A.; Bellova, J.; Ambro, L.; Martinakova, L.; Kotrasova, V.; Kutejova, E.; Pevala, V. The role of Lon-mediated proteolysis in the dynamics of mitochondrial nucleic acid-protein complexes (2017), Sci. Rep., 7, 631 .
[Sivertsson 2019] Sivertsson, E.M.; Jackson, S.E.; Itzhaki, L.S. The AAA+ protease ClpXP can easily degrade a 31 and a 52-knotted protein (2019), Sci. Rep., 9, 2421 .
[Su 2016] Su, S.C.; Lin, C.C.; Tai, H.C.; Chang, M.Y.; Ho, M.R.; Babu, C.S.; Liao, J.H.; Wu, S.H.; Chang, Y.C.; Lim, C.; Chang, C.I. Structural basis for the magnesium-dependent activation and hexamerization of the Lon AAA+ protease (2016), Structure, 24, 676-686 .